Microglial Inflammatory-Metabolic Pathways and Their Potential Therapeutic Implication in Major Depressive Disorder
Microglial Inflammatory-Metabolic Pathways and Their Potential Therapeutic Implication in Major Depressive Disorder. Reza Rahimian, et al. Front Psychiatry. 2022;13:871997. PMC9245023, F3

Metabolic pathways in microglia. (A) Activation of CB2 receptors that are expressed in non-neural cells including microglia promotes anti-inflammatory cascades through inhibition of NFκB or induction of anti-inflammatory transcriptional factor such as peroxisome proliferator-activated receptor gamma (PPAR-γ). This pathway can be induced by Hu308. (B) P2X7 receptor activation, induces the canonical pro-inflammatory transcriptional factors such as NFκB and subsequent production of inflammatory mediators such as IL-1 beta and NLPR3. (C) Activation of ligand gated ion channel P2X4 triggers the switching on two canonical pathways including NFκB and Ras/ERK/JNK. These proteins induce the production of several cytokines such as TNF-α, IL-beta and IL-6. This pathway can be inhibited by PSB-12054. (D) Induction of the G-protein coupled receptors P2YRs have essential roles in modulating the expression of metabolic pathways such as mTOR and their downstream glucose metabolism. The induction of glycolysis through mTOR has been implicated in production of several cytokines and chemokines. Ketamine triggers the mTOR pathways leading to induction of glycolysis. (E) Prostaglandin E2 (PGE 2) is a lipid mediator derived from the fatty acid arachidonic acid. Its interaction with the microglial G-protein coupled receptor EP2 induces the activity of cyclooxygenase-2 (COX-2) and inhibits several intracellular pathways including PPAR-γ, AKT and IGF1. Celecoxib is s selective COX-2 inhibitor. CB2, cannabinoid type 2 (CB2) receptor; P2X4, P2X purinoceptor 4; P2X7, P2X purinoceptor 7; P2YR, purinergic receptor P2Y; EP2, prostaglandin E2 receptor 2; PGE2, prostaglandin E2; IGF1, insulin-like growth factor 1; AKT, RAC(Rho family)-alpha serine/threonine-protein kinase; COX-2, cyclooxygenase-2; TNF-α, tumor necrosis factor-α; iNOS, inducible nitric oxide synthase; IL-1β, interleukin 1 beta; IL-6, interleukin 6; PPAR-γ, peroxisome proliferator- activated receptor-gamma; mTOR, mammalian target of rapamycin; AP-1, activator protein 1; JNK, c-Jun N-terminal kinases; NLRP3, NLR family pyrin domain containing 3; ERK, extracellular-signal-regulated-kinase; IκB, nuclear factor of kappa light polypeptide gene enhancer in B-cells inhibitor; ROS, reactive oxygen species.

Possible Homo sapiens genes, matched automatically to the figure's text: IGF1, IL1B, RHO, MTOR, NLRP3
